# Chemokine
Organism: Homo sapiens
Source: ICELLNET complex, family

Members (78):
- ACKR1, ACKR2, ACKR3, ACKR4, CCL1, CCL11, CCL13, CCL14, CCL15, CCL16, CCL17, CCL18, CCL19, CCL2, CCL20, CCL21, CCL22, CCL23, CCL24, CCL25, CCL26, CCL27, CCL28, CCL3, CCL3L1, CCL4, CCL4L1, CCL5, CCL7, CCL8, CCR1, CCR10, CCR2, CCR3, CCR4, CCR5, CCR6, CCR7, CCR8, CCR9, CCRL2, CX3CL1, CX3CR1, CXADR, CXCL1, CXCL10, CXCL11, CXCL12, CXCL13, CXCL14
- CXCL16, CXCL2, CXCL3, CXCL5, CXCL6, CXCL8, CXCL9, CXCR1, CXCR2, CXCR3, CXCR4, CXCR5, CXCR6, DEFB1, DEFB103B, DEFB106B, DEFB4A, FPR2, HRH4, JAML, PF4, PF4V1, PITPNM3, PPBP, RARRES2, XCL1, XCL2, XCR1